MNXR133606: pyranose oxidase

Reaction: Unknown (MNXM1104963) + H2O2 (MNXM732620) = D-maltose (MNXM1106000) + O2 (MNXM735438)
Not balanced or not checked.
Compounds:
- Unknown (MNXM1104963; sabiorkM:7)
- H2O2 (MNXM732620; chebi:16240), H2O2, charge 0, SMILES [H]OO[H]
- D-maltose (MNXM1106000; chebi:17306), C12H22O11, charge 0, SMILES OC[C@H]1O[C@H](O[C@H]2[C@H](O)[C@@H](O)C(O)O[C@@H]2CO)[C@H](O)[C@@H](O)[C@@H]1O
- O2 (MNXM735438; chebi:15379), O2, charge 0, SMILES O=O
EC numbers: 1.1.3.10 (pyranose oxidase); 1.1.3.4 (glucose oxidase)

The same reaction in each source database:
- SABIO-RK 7989: O2 + Maltose = Unknown + H2O2
